Pathway: 7-cyano-7-deazaguanine biosynthesis
Organism: Gluconobacter oxydans (strain 621H) (Gluconobacter suboxydans)

Class: Purine metabolism

Member: 7-cyano-7-deazaguanine synthase, gene queC (GOX1542), UniProt Q5FQR2, EC 6.3.4.20
  7-carboxy-7-carbaguanine + NH4(+) + 2 ATP => 7-cyano-7-carbaguanine + 2 AMP + 2 diphosphate + 2 H(+) [RHEA:27982]
  7-carboxy-7-carbaguanine + ATP + H(+) => 7-carboxyadenylyl-7-carbaguanine + diphosphate [RHEA:85175]
  7-carboxyadenylyl-7-carbaguanine + NH4(+) => 7-amido-7-carbaguanine + AMP + 2 H(+) [RHEA:85179]
  7-amido-7-carbaguanine + ATP => 7-iminomethyladenylyl-7-carbaguanine + diphosphate [RHEA:85183]
  7-iminomethyladenylyl-7-carbaguanine => 7-cyano-7-carbaguanine + AMP + H(+) [RHEA:85187]
  Cofactors: Zn(2+)
  Function: Catalyzes the ATP-dependent conversion of 7-carboxy-7-deazaguanine (CDG) to 7-cyano-7-deazaguanine (preQ(0)).
  Evidence for the pathway: by sequence model
